Ubiquitin-conjugating enzyme E2 D1 (gene UBE2D1, UniProt P51668, HMDBP00572, locus 10q21.1); also called SFT, Stimulator of Fe transport, UBC4/5 homolog, UbcH5, Ubiquitin carrier protein D1, Ubiquitin-conjugating enzyme E2(17)KB 1, Ubiquitin-conjugating enzyme E2-17 kDa 1, Ubiquitin-protein ligase D1

Organism: Homo sapiens
EC: 2.3.2.23, 2.3.2.24
Location: Cytoplasm
General function: Involved in acid-amino acid ligase activity
Specific function: Accepts ubiquitin from the E1 complex and catalyzes its covalent attachment to other proteins. In vitro catalyzes 'Lys-48'-linked polyubiquitination. Mediates the selective degradation of short-lived and abnormal proteins. Functions in the E6/E6-AP-induced ubiquitination of p53/TP53. Mediates ubiquitination of PEX5 and auto-ubiquitination of STUB1, TRAF6 and TRIM63/MURF1. Ubiquitinates STUB1-associated HSP90AB1 in vitro. Lacks inherent specificity for any particular lysine residue of ubiquitin. Essential for viral activation of IRF3. Mediates polyubiquitination of CYP3A4.
Domains: UQ_con (PF00179)

Reactions:
Adenosine triphosphate + ubiquitin + protein lysine = Adenosine monophosphate + Pyrophosphate + protein N-ubiquityllysine (experimental data)

Associated metabolites:
Fe2+; Adenosine triphosphate; Adenosine monophosphate; Pyrophosphate

Pathways:
Protein processing in endoplasmic reticulum (map04141); protein ubiquitination; Ubiquitin mediated proteolysis (map04120)

Gene Ontology:
Biological process: negative regulation of transcription from RNA polymerase II promoter; regulation of transcription from RNA polymerase II promoter in response to hypoxia; transcription initiation from RNA polymerase II promoter; transforming growth factor beta receptor signaling pathway; anaphase-promoting complex-dependent proteasomal ubiquitin-dependent protein catabolic process; BMP signaling pathway; mitotic cell cycle spindle assembly checkpoint; negative regulation of ubiquitin-protein ligase activity involved in mitotic cell cycle; positive regulation of ubiquitin-protein ligase activity involved in mitotic cell cycle; protein K48-linked ubiquitination
Cellular component: cytosol; nucleoplasm
Function: catalytic activity; ligase activity; ligase activity, forming carbon-nitrogen bonds; acid-amino acid ligase activity; small conjugating protein ligase activity
Molecular function: ATP binding; ubiquitin-protein ligase activity
Process: metabolic process; biological regulation; regulation of biological process; regulation of metabolic process; regulation of macromolecule metabolic process; macromolecule metabolic process; macromolecule modification; protein modification process; post-translational protein modification; regulation of protein metabolic process

References:
PMID 14702039, PMID 15489334, PMID 15164054, PMID 20061386, PMID 8090726, PMID 12480712, PMID 9362508, PMID 11389839, PMID 14562029, PMID 18042044, PMID 18845142, PMID 18359941, PMID 19103148, PMID 19854139